Reaction: NAD+ + D-Sorbitol <-> NADH + H+ + D-Fructose (SABIO-RK)

Bos taurus: L-iditol 2-dehydrogenase (EC 1.1.1.14), SORD (Q58D31). Source: A comparison of selected physical properties of hepatic sorbitol dehydrogenases [L-iditol: NAD oxidoreductases] from four mammalian species (PMID 318236).
  D-Sorbitol + NAD+ => H+ + D-Fructose + NADH; tissue liver; pH 8.6, 25 °C; concentration(D-Sorbitol) 0 to 0.05 M, Km(D-Sorbitol) 0.0081 ± 0.0013 M, concentration(NAD+) 0.00089 M
  D-Sorbitol + NAD+ => D-Fructose + NADH + H+; tissue liver; pH 8.6, 25 °C; Km(NAD+) 7.1e-05 M, concentration(NAD+) 0 to 0.00089 M, concentration(D-Sorbitol) 0.05 M
  D-Sorbitol + NAD+ => D-Fructose + H+ + NADH; tissue liver; activated by NaCl; pH 8.6, 25 °C; concentration(NaCl) 0.3 M, Km(D-Sorbitol) 0.0083 ± 0.0019 M, concentration(NAD+) 0.00089 M, concentration(D-Sorbitol) 0 to 0.05 M
  NAD+ + D-Sorbitol => H+ + NADH + D-Fructose; tissue liver; activated by NaCl; pH 8.6, 25 °C; concentration(D-Sorbitol) 0 to 0.05 M, concentration(NAD+) 0.00089 M, Km(D-Sorbitol) 0.0128 ± 0.0027 M, concentration(NaCl) 0.6 M
  NAD+ + D-Sorbitol => NADH + D-Fructose + H+; tissue liver; inhibited by Sorbitol 6-phosphate; rate law Inhibition; pH 8.6, 25 °C; concentration(D-Sorbitol) 0.05 M, Ki(Sorbitol 6-phosphate) 0.005 M, concentration(NAD+) 0.00089 M
  NAD+ + D-Sorbitol => H+ + NADH + D-Fructose; tissue liver; inhibited by Fructose 6-phosphate; rate law Inhibition; pH 8.6, 25 °C; concentration(NAD+) 0.00089 M, concentration(D-Sorbitol) 0.05 M, Ki(Fructose 6-phosphate) 0.003 M
Bos taurus: L-iditol 2-dehydrogenase (EC 1.1.1.14), SORD (Q58D31). Source: Sorbitol dehydrogenase from bovine lens: purification and properties (PMID 9143345).
  D-Sorbitol + NAD+ => D-Fructose + H+ + NADH; tissue lens; unknown(NAD+) 1.63e-06 ± 7e-08 M s, unknown(D-Sorbitol) 0.000127 ± 5e-06 M s, unknown 0.03 ± 0.002 s, concentration(D-Sorbitol) 0 to 0.08 M, concentration(Enzyme) 1.4e-09 M, concentration(NAD+) 0 to 0.0005 M, unknown 5.2e-08 ± 2e-09 M^2 s
  NADH + H+ + D-Fructose => D-Sorbitol + NAD+; tissue lens; Keq 2e-09 ± 1e-10 M, concentration(D-Fructose) 0 to 0.4 M, unknown 2.6e-09 ± 1e-10 M^2 s, concentration(NADH) 0 to 0.00024 M, unknown(NADH) 1.6e-07 ± 3e-10 M s, unknown 0.0044 ± 0.0002 s, concentration(Enzyme) 1.4e-09 M, unknown(D-Fructose) 0.00045 ± 1e-06 M s
  NAD+ + D-Sorbitol => NADH + H+ + D-Fructose; tissue lens; inhibited by Quercetin; rate law Noncompetitive inhibition; pH 8, 37 °C; kcat 29 ± 0.1 s^-1, concentration(unknown compound) 1.4e-09 M, concentration(NAD+) 0.00024 M, Ki(Quercetin) 5.8e-05 M, Km(D-Sorbitol) 0.018 ± 0.0004 M, kcat/Km(D-Sorbitol) 1590 M^-1 s^-1, concentration(D-Sorbitol) 0 to 0.08 M
  NAD+ + D-Sorbitol => H+ + NADH + D-Fructose; tissue lens; rate law Michaelis-Menten; pH 8, 37 °C; kcat/Km(NAD+) 2.92e+05 M^-1 s^-1, concentration(unknown compound) 7e-09 M, kcat 26 ± 0.3 s^-1, Km(NAD+) 8.9e-05 ± 2e-06 M, concentration(NAD+) 0 to 0.0005 M, concentration(D-Sorbitol) 0.0001 M
  H+ + NADH + D-Fructose => D-Sorbitol + NAD+; tissue lens; rate law Michaelis-Menten; concentration(unknown compound) 1.4e-09 M, kcat 151 ± 7 s^-1, concentration(NADH) 0 to 0.00024 M, Km(NADH) 5.2e-05 ± 2e-06 M, kcat/Km(NADH) 2.9e+06 M^-1 s^-1, concentration(D-Fructose) 0.4 M
  D-Sorbitol + NAD+ => NADH + D-Fructose + H+; tissue lens; rate law Michaelis-Menten; pH 8, 37 °C; kcat 29 ± 0.1 s^-1, concentration(NAD+) 0.00024 M, kcat/Km(D-Sorbitol) 1590 M^-1 s^-1, Km(D-Sorbitol) 0.018 ± 0.0004 M, concentration(unknown compound) 7e-09 M, concentration(D-Sorbitol) 0 to 0.08 M
  H+ + D-Fructose + NADH => D-Sorbitol + NAD+; tissue lens; rate law Michaelis-Menten; concentration(NADH) 0.00024 M, Km(D-Fructose) 0.18 ± 0.002 M, concentration(D-Fructose) 0 to 0.24 M, concentration(unknown compound) 1.4e-09 M, kcat/Km(D-Fructose) 900 M^-1 s^-1, kcat 162 ± 7 s^-1
Candida sp. (strain HA167): D-xylulose reductase (EC 1.1.1.9).
  NAD+ + D-Sorbitol => D-Fructose + NADH + H+; rate law Sequential ordered Bi Bi; recombinant; pH 7.5, 25 °C; Kd(NAD+) 0.00074 ± 0.00011 M, Km(NAD+) 0.000227 ± 1.8e-05 M, Keq 2.9e-09 M, Km(D-Sorbitol) 0.055 ± 0.004 M, concentration(D-Sorbitol) 0 to 0.2 M, concentration(NAD+) 0.0001 to 0.002 M, kcat 114 ± 2 s^-1
  D-Fructose + NADH + H+ => NAD+ + D-Sorbitol; rate law Sequential ordered Bi Bi; recombinant; pH 7.5, 25 °C; Km(NADH) 0.00016 ± 3e-05 M, kcat 920 ± 120 s^-1, Kd(NADH) 2.3e-05 ± 9e-06 M, Km(D-Fructose) 1.3 ± 0.2 M
Homo sapiens: L-iditol 2-dehydrogenase (EC 1.1.1.14).
  NAD+ + D-Sorbitol => H+ + D-Fructose + NADH; rate law Michaelis-Menten; recombinant; pH 7.1, 25 °C; Km(D-Sorbitol) 0.0015 ± 0.0003 M, concentration(unknown compound) 4e-09 M, concentration(D-Sorbitol) 0 to 0.008 M, concentration(NAD+) 0.001 M
  D-Fructose + H+ + NADH => NAD+ + D-Sorbitol; rate law Michaelis-Menten; recombinant; pH 7.1, 25 °C; concentration(NADH) 0.0005 M, concentration(D-Fructose) 0 to 0.4 M, concentration(unknown compound) 2e-09 M, Km(D-Fructose) 0.27 ± 0.063 M
  D-Sorbitol + NAD+ => H+ + D-Fructose + NADH; rate law Michaelis-Menten; recombinant; pH 7.1, 25 °C; concentration(D-Sorbitol) 0.05 M, Km(NAD+) 0.000225 ± 1.2e-05 M, concentration(unknown compound) 4e-09 M, concentration(NAD+) 0 to 0.001 M
  H+ + NADH + D-Fructose => D-Sorbitol + NAD+; rate law Michaelis-Menten; recombinant; pH 7.1, 25 °C; concentration(D-Fructose) 0.4 M, concentration(unknown compound) 2e-09 M, concentration(NADH) 0 to 0.0002 M, Km(NADH) 0.00021 ± 6.1e-05 M
  D-Sorbitol + NAD+ => H+ + NADH + D-Fructose; rate law Uncompetitive inhibition; recombinant; pH 7, 25 °C; concentration(NAD+) 0 to 0.001 M, concentration(2-Hydroxymethyl-4-(4-(N,N-dimethylaminosulfonyl)-1-piperazino)pyrimidine) 0 to 1.2e-06 M, concentration(unknown compound) 2e-08 M, Ki(2-Hydroxymethyl-4-(4-(N,N-dimethylaminosulfonyl)-1-piperazino)pyrimidine) 1.54e-07 ± 2.2e-08 M, concentration(D-Sorbitol) 0.05 M, Km(NAD+) 0.000225 ± 1.2e-05 M
  NADH + H+ + D-Fructose => NAD+ + D-Sorbitol; rate law Uncompetitive inhibition; recombinant; pH 7, 25 °C; concentration(D-Fructose) 0.4 M, Km(NADH) 0.00021 ± 6.1e-05 M, Ki(2-Hydroxymethyl-4-(4-(N,N-dimethylaminosulfonyl)-1-piperazino)pyrimidine) 1.54e-07 ± 2.2e-08 M, concentration(unknown compound) 2e-08 M, concentration(2-Hydroxymethyl-4-(4-(N,N-dimethylaminosulfonyl)-1-piperazino)pyrimidine) 0 to 1.2e-06 M, concentration(NADH) 0 to 0.0002 M
Homo sapiens: L-iditol 2-dehydrogenase (EC 1.1.1.14), SORD (Q00796). Source: X-ray crystallographic and kinetic studies of human sorbitol dehydrogenase (PMID 12962626).
  D-Sorbitol + NAD+ => NADH + H+ + D-Fructose; tissue liver; inhibited by 2-Hydroxymethyl-4-(4-(N,N-dimethylaminosulfonyl)-1-piperazino)pyrimidine; rate law Uncompetitive inhibition; recombinant; pH 7, 25 °C; concentration(D-Sorbitol) 0 to 0.008 M, concentration(2-Hydroxymethyl-4-(4-(N,N-dimethylaminosulfonyl)-1-piperazino)pyrimidine) 0 to 1.2e-06 M, Ki(2-Hydroxymethyl-4-(4-(N,N-dimethylaminosulfonyl)-1-piperazino)pyrimidine) 1.54e-07 ± 2.2e-08 M, concentration(NAD+) 0.001 M, Km(D-Sorbitol) 0.0015 ± 0.0003 M, concentration(unknown compound) 2e-08 M
Ovis aries: L-iditol 2-dehydrogenase (EC 1.1.1.14).
  NAD+ + D-Sorbitol => D-Fructose + NADH + H+; rate law Michaelis-Menten; pH 8, 30 °C; Km(D-Sorbitol) 0.0015 ± 0.0007 M, concentration(D-Sorbitol) 0 to 0.03 M, concentration(NAD+) 0.002 M, kcat/Km(D-Sorbitol) 5617 ± 1717 M^-1 s^-1, kcat 8.433 ± 0.8833 s^-1
  NAD+ + D-Sorbitol => NADH + H+ + D-Fructose; rate law Michaelis-Menten; pH 8, 30 °C; Km(NAD+) 1.1e-05 M, kcat 8.433 ± 0.8833 s^-1
Ovis aries: L-iditol 2-dehydrogenase (EC 1.1.1.14), SORD (P07846). Source: Studies of 1-deoxy-D-fructose, 1-deoxy-D-glucitol, and 1-deoxy-D-minnitol as antimetabolites (PMID 135580).
  D-Sorbitol + NAD+ => D-Fructose + H+ + NADH; tissue liver; rate law Michaelis-Menten; pH 7.4, 30 °C; concentration(NAD+) 0.0002 M, Km(D-Sorbitol) 0.0085 ± 0.0016 M
  H+ + NADH + D-Fructose => NAD+ + D-Sorbitol; tissue liver; rate law Michaelis-Menten; pH 7.4, 30 °C; concentration(NADH) 0.0002 M, Km(D-Fructose) 0.185 ± 0.054 M
Ovis aries: L-iditol 2-dehydrogenase (EC 1.1.1.14), SORD (P07846). Source: Polyol dehydrogenases. 4. Crystallization of the L-iditol dehydrogenase of sheep liver (PMID 13914358).
  NAD+ + D-Sorbitol => D-Fructose + H+ + NADH; tissue liver; rate law Michaelis-Menten; pH 9.6, 20 °C; Vmax 0.00024 katal g^-1, Km(D-Sorbitol) 0.0011 M, concentration(D-Sorbitol) 0 to 0.05 M, concentration(NAD+) 0.0005 M
  D-Sorbitol + NAD+ => NADH + H+ + D-Fructose; tissue liver; rate law Michaelis-Menten; pH 9.6, 20 °C; Vmax 0.00024 katal g^-1, concentration(D-Sorbitol) 0.05 M, concentration(NAD+) 0 to 0.0005 M, Km(NAD+) 0.0006 M
  D-Sorbitol + NAD+ => D-Fructose + H+ + NADH; tissue liver; inhibited by L-Cysteine
  NAD+ + D-Sorbitol => H+ + NADH + D-Fructose; tissue liver; inhibited by 1,10-Phenanthroline
  D-Sorbitol + NAD+ => H+ + NADH + D-Fructose; tissue liver; inhibited by KCN
Ovis aries: L-iditol 2-dehydrogenase (EC 1.1.1.14), SORD (P07846). Source: A comparison of selected physical properties of hepatic sorbitol dehydrogenases [L-iditol: NAD oxidoreductases] from four mammalian species (PMID 318236).
  NAD+ + D-Sorbitol => NADH + H+ + D-Fructose; tissue liver; pH 8.6, 25 °C; concentration(D-Sorbitol) 0 to 0.05 M, Km(D-Sorbitol) 0.0079 ± 0.0016 M, concentration(NAD+) 0.00089 M
  D-Sorbitol + NAD+ => H+ + D-Fructose + NADH; tissue liver; pH 8.6, 25 °C; Km(NAD+) 0.0002 M, concentration(NAD+) 0 to 0.00089 M, concentration(D-Sorbitol) 0.05 M
  NAD+ + D-Sorbitol => H+ + NADH + D-Fructose; tissue liver; activated by NaCl; pH 8.6, 25 °C; concentration(NaCl) 0.3 M, concentration(D-Sorbitol) 0 to 0.05 M, concentration(NAD+) 0.00089 M, Km(D-Sorbitol) 0.0038 ± 0.0004 M
  D-Sorbitol + NAD+ => NADH + D-Fructose + H+; tissue liver; activated by NaCl; pH 8.6, 25 °C; concentration(NAD+) 0 to 0.00089 M, concentration(NaCl) 0.3 M, Km(NAD+) 0.00014 M, concentration(D-Sorbitol) 0.05 M
  D-Sorbitol + NAD+ => D-Fructose + NADH + H+; tissue liver; activated by NaCl; pH 8.6, 25 °C; concentration(NAD+) 0.00089 M, Km(D-Sorbitol) 0.0079 ± 0.0012 M, concentration(NaCl) 0.6 M, concentration(D-Sorbitol) 0 to 0.05 M
  NAD+ + D-Sorbitol => D-Fructose + NADH + H+; tissue liver; activated by NaCl; pH 8.6, 25 °C; concentration(D-Sorbitol) 0.05 M, concentration(NaCl) 0.6 M, concentration(NAD+) 0 to 0.00089 M, Km(NAD+) 0.00014 M
  D-Sorbitol + NAD+ => D-Fructose + H+ + NADH; tissue liver; pH 8.6, 25 °C; concentration(D-Sorbitol) 0 to 0.05 M, Km(D-Sorbitol) 0.0063 ± 0.0026 M, concentration(NAD+) 0.00089 M
  NAD+ + D-Sorbitol => H+ + D-Fructose + NADH; tissue liver; pH 8.6, 25 °C; Km(NAD+) 1.6e-05 M, concentration(NAD+) 0 to 0.00089 M, concentration(D-Sorbitol) 0.05 M
  D-Sorbitol + NAD+ => NADH + H+ + D-Fructose; tissue liver; inhibited by Sorbitol 6-phosphate; rate law Inhibition; pH 8.6, 25 °C; concentration(D-Sorbitol) 0.05 M, concentration(NAD+) 0.00089 M, Ki(Sorbitol 6-phosphate) 0.0033 M
  D-Sorbitol + NAD+ => D-Fructose + H+ + NADH; tissue liver; inhibited by Fructose 6-phosphate; rate law Inhibition; pH 8.6, 25 °C; concentration(NAD+) 0.00089 M, Ki(Fructose 6-phosphate) 0.006 M, concentration(D-Sorbitol) 0.05 M
  NAD+ + D-Sorbitol => D-Fructose + NADH + H+; tissue liver; inhibited by Glucose 6-phosphate; rate law Inhibition; pH 8.6, 25 °C; concentration(NAD+) 0.00089 M, concentration(D-Sorbitol) 0.05 M, Ki(Glucose 6-phosphate) 0.024 M
Rattus norvegicus: L-iditol 2-dehydrogenase (EC 1.1.1.14), Sord (P27867). Source: A comparison of selected physical properties of hepatic sorbitol dehydrogenases [L-iditol: NAD oxidoreductases] from four mammalian species (PMID 318236).
  NAD+ + D-Sorbitol => D-Fructose + H+ + NADH; tissue liver; pH 8.6, 25 °C; concentration(D-Sorbitol) 0 to 0.05 M, Km(D-Sorbitol) 0.0059 ± 0.0012 M, concentration(NAD+) 0.00089 M
  D-Sorbitol + NAD+ => D-Fructose + H+ + NADH; tissue liver; pH 8.6, 25 °C; Km(NAD+) 0.00017 M, concentration(D-Sorbitol) 0.05 M, concentration(NAD+) 0 to 0.00089 M
  NAD+ + D-Sorbitol => D-Fructose + NADH + H+; tissue liver; activated by NaCl; pH 8.6, 25 °C; concentration(NaCl) 0.3 M, concentration(NAD+) 0.00089 M, Km(D-Sorbitol) 0.0048 ± 0.0011 M, concentration(D-Sorbitol) 0 to 0.05 M
  D-Sorbitol + NAD+ => NADH + H+ + D-Fructose; tissue liver; activated by NaCl; pH 8.6, 25 °C; Km(D-Sorbitol) 0.0059 ± 0.0006 M, concentration(NaCl) 0.6 M, concentration(NAD+) 0.00089 M, concentration(D-Sorbitol) 0 to 0.05 M
  NAD+ + D-Sorbitol => H+ + D-Fructose + NADH; tissue liver; pH 8.6, 25 °C; Km(D-Sorbitol) 0.0023 ± 0.0005 M, concentration(NAD+) 0.00089 M, concentration(D-Sorbitol) 0 to 0.05 M
  NAD+ + D-Sorbitol => NADH + D-Fructose + H+; tissue liver; pH 8.6, 25 °C; Km(NAD+) 4e-05 M, concentration(NAD+) 0 to 0.00089 M, concentration(D-Sorbitol) 0.05 M
  D-Sorbitol + NAD+ => H+ + NADH + D-Fructose; tissue liver; inhibited by Sorbitol 6-phosphate; rate law Inhibition; pH 8.6, 25 °C; Ki(Sorbitol 6-phosphate) 0.019 M, concentration(D-Sorbitol) 0.05 M, concentration(NAD+) 0.00089 M
  D-Sorbitol + NAD+ => NADH + H+ + D-Fructose; tissue liver; inhibited by Fructose 6-phosphate; rate law Inhibition; pH 8.6, 25 °C; concentration(NAD+) 0.00089 M, Ki(Fructose 6-phosphate) 0.006 M, concentration(D-Sorbitol) 0.05 M
Trichoderma reesei: L-arabinitol 4-dehydrogenase (EC 1.1.1.12), lad1 (Q96V44). Source: The metabolic role and evolution of L-arabinitol 4-dehydrogenase of Hypocrea jecorina (PMID 15128296).
  NAD+ + D-Sorbitol => H+ + D-Fructose + NADH; rate law Michaelis-Menten; recombinant; pH 8.6, 25 °C; kcat/Km(D-Sorbitol) 3.01 ± 0.31 M^-1 s^-1, kcat 0.1372 ± 0.0024 s^-1, concentration(D-Sorbitol) 0.01 to 0.1 M, concentration(NAD+) 0.00025 M, Vmax 3.4e-08 ± 1e-09 mol s^-1 g^-1, Km(D-Sorbitol) 0.046 ± 0.004 M
  NADH + D-Fructose + H+ => D-Sorbitol + NAD+; rate law Michaelis-Menten; recombinant; pH 7, 25 °C; concentration(D-Fructose) 0.01 to 0.1 M, concentration(NADH) 0.0002 M, Km(D-Fructose) 0.096 ± 0.001 M, kcat/Km(D-Fructose) 0.35 ± 0.01 M^-1 s^-1, kcat 0.0335 ± 0.0002 s^-1, Vmax 8e-09 ± 1e-10 mol s^-1 g^-1